Possible Homo sapiens genes, matched automatically to the figure's text: IL6, CD4, IFNG

Caption: Overview of the lung TME chip operation principles. (A) A symmetric flow-based lung tumor lab chip includes several channels, an IL-6 pond in the center, and multiple areas for making different concentrations of IL-6 as well as the following: IL-6 inlets, cell collecting outlets, RPMI inlets, RPMI outlets, cell loading outlets, bubble trapping areas, CCAs for long-lasting cell culture, and CCCs with U-shaped pillars well designed. (B) A549 and Jurkat cells were mixed with pre-GelMA. Through cell-loading inlets, cells mixed with hydrogels were distributed onto the chip. Cells were loaded into chambers with a 1 × 106 μm/min flow rate. The designed photomask was attached to the bottom side and UV light was irradiated for 35 s to synthesize GelMA’s polymer structure in CCAs. (C) After activating the IL-6 signaling pathway on T cells, activated T cells migrate from CCAs to ECs. However, due to the constant flow in biochips, migratory cells move through channels to CCCs. Supernatant and migrated cells were collected for 48 h from CCC outlets. The supernatant was analyzed for concentrations of IFNγ and TNF-α, as well as several CD markers CD4/CD8/CD69/CD183/CD196/PD1 targeted for future analysis. (D) In this diagram, all steps of biological experiments are summarized
Paper: Investigating T Cell
Immune Dynamics and IL-6’s
Duality in a Microfluidic Lung Tumor Model. Parvaneh Sardarabadi, et al. ACS Appl Mater Interfaces. 2025 Jan 22;17(3). PMC11758792, F1
Pathway figure: Lung TME chip operation principles
